Reduced, presynaptic neuron 2 activity leads to Decreased, GABA
Key event relationship 1551, AOP-Wiki
Upstream event: Reduced, presynaptic neuron 2 activity
Downstream event: Decreased, GABA

Part of:
- presynaptic neuron 2 repression to epilepsy (AOP 231)